Organism: Rhodopseudomonas palustris (strain TIE-1)

Sub-pathway: AMP from IMP
Step 1 of 2: Adenylosuccinate synthetase, gene purA (Rpal_4774), UniProt B3Q6W6, EC 6.3.4.4
  IMP + L-aspartate + GTP = N(6)-(1,2-dicarboxyethyl)-AMP + GDP + phosphate + 2 H(+) [RHEA:15753]
  Cofactors: Mg(2+)
  Location: Cytoplasm
  Evidence for the pathway: by sequence model

Pathway: AMP biosynthesis via de novo pathway (purine metabolism) in Rhodopseudomonas palustris (strain TIE-1).
